CDP-diacylglycerol biosynthesis in Shigella flexneri serotype 5b (strain 8401)

Class: Phospholipid metabolism

Sub-pathway: CDP-diacylglycerol from sn-glycerol 3-phosphate
Step 1 of 3: Glycerol-3-phosphate acyltransferase, gene plsB (SFV_4172), UniProt Q0SXQ8, EC 2.3.1.15
  sn-glycerol 3-phosphate + an acyl-CoA = a 1-acyl-sn-glycero-3-phosphate + CoA [RHEA:15325]
  Location: Cell inner membrane; Peripheral membrane protein; Cytoplasmic side
  Evidence for the pathway: by sequence model
